Relations of Homo sapiens aquacob(III)alamin in Recon X, through Pathway Commons
The pairs below are inferred automatically from reactions and complexes. Any citations are for those, not for the pair itself.

aquacob(III)alamin is used to produce cob(II)alamin [PMID 14633777].